Bezafibrate
Danio rerio, Comparative Toxicogenomics Database, MeSH D001629

Bezafibrate results in increased expression of mRNA:
- cyp17a1, star (PMID 21703979)

Bezafibrate affects the expression of mRNA:
- pparda, pparg (PMID 21703979)
